Ethylene Chlorohydrin
Mus musculus, Comparative Toxicogenomics Database, MeSH D005023

Ethylene Chlorohydrin results in increased expression of mRNA:
- Acly, Cpt1a, Gsk3b, Pck1, Slc2a4 (PMID 26962056)

Ethylene Chlorohydrin results in increased phosphorylation of protein:
- Akt1, Mtor (PMID 26962056)

Interactions in context:
- [Ethylene Chlorohydrin co-treated with Lipopolysaccharides] results in increased phosphorylation of AKT1 protein (PMID 31499194)
- Sirolimus inhibits the reaction [[Ethylene Chlorohydrin co-treated with Lipopolysaccharides] results in increased phosphorylation of AKT1 protein] (PMID 31499194)
- [Ethylene Chlorohydrin co-treated with Lipopolysaccharides] results in increased expression of CIDEC mRNA (PMID 31499194)
- Sirolimus inhibits the reaction [[Ethylene Chlorohydrin co-treated with Lipopolysaccharides] results in increased expression of CIDEC mRNA] (PMID 31499194)
- [Ethylene Chlorohydrin co-treated with Lipopolysaccharides] results in increased expression of FGF21 mRNA (PMID 31499194)
- Sirolimus inhibits the reaction [[Ethylene Chlorohydrin co-treated with Lipopolysaccharides] results in increased expression of FGF21 mRNA] (PMID 31499194)
- Ethylene Chlorohydrin promotes the reaction [Lipopolysaccharides results in increased activity of GPT protein] (PMID 31499194)
- Sirolimus inhibits the reaction [Ethylene Chlorohydrin promotes the reaction [Lipopolysaccharides results in increased activity of GPT protein]] (PMID 31499194)
- Ethylene Chlorohydrin promotes the reaction [Lipopolysaccharides results in increased expression of IL10 mRNA] (PMID 26962056, 31499194)
- Sirolimus inhibits the reaction [Ethylene Chlorohydrin promotes the reaction [Lipopolysaccharides results in increased expression of IL10 mRNA]] (PMID 31499194)
- Ethylene Chlorohydrin promotes the reaction [Lipopolysaccharides results in increased expression of IL1B mRNA] (PMID 26962056, 31499194)
- Sirolimus inhibits the reaction [Ethylene Chlorohydrin promotes the reaction [Lipopolysaccharides results in increased expression of IL1B mRNA]] (PMID 31499194)
- Ethylene Chlorohydrin promotes the reaction [Lipopolysaccharides results in increased expression of IL6 mRNA] (PMID 26962056, 31499194)
- [Ethylene Chlorohydrin co-treated with Lipopolysaccharides] results in increased phosphorylation of MTOR protein (PMID 31499194)
- Sirolimus inhibits the reaction [[Ethylene Chlorohydrin co-treated with Lipopolysaccharides] results in increased phosphorylation of MTOR protein] (PMID 31499194)
- Ethylene Chlorohydrin promotes the reaction [Lipopolysaccharides results in increased expression of NOS2 mRNA] (PMID 26962056, 31499194)
- Sirolimus inhibits the reaction [Ethylene Chlorohydrin promotes the reaction [Lipopolysaccharides results in increased expression of NOS2 mRNA]] (PMID 31499194)
- [Ethylene Chlorohydrin co-treated with Lipopolysaccharides] results in increased expression of PPARGC1A mRNA (PMID 31499194)
- Sirolimus inhibits the reaction [[Ethylene Chlorohydrin co-treated with Lipopolysaccharides] results in increased expression of PPARGC1A mRNA] (PMID 31499194)
- Ethylene Chlorohydrin promotes the reaction [Lipopolysaccharides results in increased expression of SERPINE1 mRNA] (PMID 31499194)
- Sirolimus inhibits the reaction [Ethylene Chlorohydrin promotes the reaction [Lipopolysaccharides results in increased expression of SERPINE1 mRNA]] (PMID 31499194)
- Ethylene Chlorohydrin promotes the reaction [Lipopolysaccharides results in increased expression of SERPINE2 mRNA] (PMID 26962056)
- [Ethylene Chlorohydrin co-treated with Lipopolysaccharides] results in decreased phosphorylation of SRC protein (PMID 31499194)
- Sirolimus inhibits the reaction [[Ethylene Chlorohydrin co-treated with Lipopolysaccharides] results in decreased phosphorylation of SRC protein] (PMID 31499194)
- [Ethylene Chlorohydrin co-treated with Lipopolysaccharides] results in increased expression of TNF mRNA (PMID 31499194)
- Ethylene Chlorohydrin inhibits the reaction [Lipopolysaccharides results in increased expression of VEGFA mRNA] (PMID 26962056)

Effects on cell and tissue processes:
- Ethylene Chlorohydrin inhibits the reaction [Lipopolysaccharides results in increased apoptotic process], in Liver, Hepatocytes (PMID 31499194)
- Sirolimus promotes the reaction [Ethylene Chlorohydrin inhibits the reaction [Lipopolysaccharides results in increased apoptotic process]], in Liver, Hepatocytes (PMID 31499194)
- [Ethylene Chlorohydrin co-treated with Lipopolysaccharides] results in decreased glycogen biosynthetic process, in Liver (PMID 31499194)
- Sirolimus inhibits the reaction [[Ethylene Chlorohydrin co-treated with Lipopolysaccharides] results in decreased glycogen biosynthetic process], in Liver (PMID 31499194)
- Ethylene Chlorohydrin promotes the reaction [Lipopolysaccharides results in increased inflammatory response], in Liver (PMID 26962056)
- Ethylene Chlorohydrin promotes the reaction [Lipopolysaccharides results in increased L-aspartate:2-oxoglutarate aminotransferase activity], in Plasma (PMID 31499194)
- Sirolimus inhibits the reaction [Ethylene Chlorohydrin promotes the reaction [Lipopolysaccharides results in increased L-aspartate:2-oxoglutarate aminotransferase activity]], in Plasma (PMID 31499194)
- [Ethylene Chlorohydrin co-treated with Lipopolysaccharides] results in increased lipid catabolic process, in Liver (PMID 31499194)
- Sirolimus inhibits the reaction [[Ethylene Chlorohydrin co-treated with Lipopolysaccharides] results in increased lipid catabolic process], in Liver (PMID 31499194)
- [Ethylene Chlorohydrin co-treated with Lipopolysaccharides] results in increased lipid droplet formation, in Liver (PMID 31499194)
- Sirolimus inhibits the reaction [[Ethylene Chlorohydrin co-treated with Lipopolysaccharides] results in increased lipid droplet formation], in Liver (PMID 31499194)
- [Ethylene Chlorohydrin co-treated with Lipopolysaccharides] results in decreased mitochondrial proton-transporting ATP synthase complex, in Liver, Mitochondria (PMID 31499194)
- Sirolimus inhibits the reaction [[Ethylene Chlorohydrin co-treated with Lipopolysaccharides] results in decreased mitochondrial proton-transporting ATP synthase complex], in Liver, Mitochondria (PMID 31499194)
- [Ethylene Chlorohydrin co-treated with Lipopolysaccharides] results in decreased mitochondrial respiratory chain complex I, in Liver, Mitochondria (PMID 31499194)
- Sirolimus inhibits the reaction [[Ethylene Chlorohydrin co-treated with Lipopolysaccharides] results in decreased mitochondrial respiratory chain complex I], in Liver, Mitochondria (PMID 31499194)
- [Ethylene Chlorohydrin co-treated with Lipopolysaccharides] results in decreased mitochondrial respiratory chain complex III, in Liver, Mitochondria (PMID 31499194)
- Sirolimus inhibits the reaction [[Ethylene Chlorohydrin co-treated with Lipopolysaccharides] results in decreased mitochondrial respiratory chain complex III], in Liver, Mitochondria (PMID 31499194)
- Ethylene Chlorohydrin results in increased positive regulation of leukocyte adhesion to arterial endothelial cell, in Macrophages (PMID 34717031)
- [Ethylene Chlorohydrin co-treated with Lipopolysaccharides] results in increased triglyceride biosynthetic process, in Liver (PMID 31499194)
- Sirolimus inhibits the reaction [[Ethylene Chlorohydrin co-treated with Lipopolysaccharides] results in increased triglyceride biosynthetic process], in Liver (PMID 31499194)
